Regulon: LexA regulon
Species: Oceanobacter sp. RED65
Database: RegPrecise 3
Biological process: SOS response
Effector: DNA damage
Regulator family: LexA
Regulator locus tag: RED65_00670
Regulog: LexA - Oceanospirillales/Alteromonadales
Regulator type: Transcription factor
Regulation mode: repressor
Size: 10 genes in 7 operons
Method: comparative genomics reconstruction; positions are relative to the first gene's start codon

Regulated operons:
- lexA. Sites: TACTTTACATACATACAGCA at -65 (score 5.2); CTCTGTATATAAAAACAGAT at -30 (score 5.3). Genes: lexA (RED65_00670): SOS-response repressor and protease LexA (EC 3.4.21.88).
- recN. Site: TACTGTATAAATAAACATAT at -70 (score 5.9). Genes: recN (RED65_13487): DNA repair protein RecN.
- recA. Site: TACTGGTTAAATTTACAGTG at -102 (score 5.3). Genes: recA (RED65_07869): Recombinase A.
- dinB. Site: CACTGTATGTTAATACAGTA at -28 (score 5.7). Genes: dinB (RED65_10319): DNA polymerase IV (EC 2.7.7.7).
- imuA-imuB-dnaE2. Site: TACTGTATATATATACAGTA at -38 (score 6.6). Genes: imuA (RED65_01690): Predicted RecA/RadA recombinase; imuB (RED65_01685): DNA polymerase-like protein PA0670; dnaE2 (RED65_01680): DNA polymerase III alpha subunit (EC 2.7.7.7).
- ruvA-ruvB. Site: CACTGATTAAATTTACAGTA at -51 (score 5.3). Genes: ruvA (RED65_05144): Holliday junction DNA helicase RuvA; ruvB (RED65_05149): Holliday junction DNA helicase RuvB.
- dnaQ. Sites: CACTTTATAAATATACTGTA at -54 (score 5.1); TACTGTATATAAATACAGCT at -41 (score 6). Genes: dnaQ (RED65_02924): DNA polymerase III epsilon subunit (EC 2.7.7.7).
